# Eglumetad (USAN)
KEGG drug D03966
Also called: Eglumegad hydrate

## Properties
- Formula: C8H11NO4. H2O
- Exact mass: 203.0794
- Mol weight: 203.1925

## Efficacy
- Antianxiety, Smoking cessation adjunct, Metabotropic glutamate receptor agonist

## Targets
- GRM2

## Pathways of the targets
- Neuroactive ligand-receptor interaction (hsa04080)
- Glutamatergic synapse (hsa04724)

## Classification
- Target-based classification of drugs > G Protein-coupled receptors > Metabotropic glutamate receptor family > Glutamate (metabotropic) > GRM2

## Comment
- Treatment of general anxiety disorders and smoking cessation
- Chemical structure group: DG01987

## Cross-references
- CAS: 209216-09-1
- PubChem: 47205952
- LigandBox: D03966
